FBF1: innate immunity interactions
Curated in InnateDB. Organism: Homo sapiens.

- AES interacts with FBF1 (physical association). two hybrid, PMID 25416956
- FBF1 interacts with GCC1 (physical association). pull down, T cell, embryonic kidney cell line, PMID 16189514; affinity chromatography technology, PMID 16189514
- TRIM23 interacts with FBF1 (physical association). two hybrid, PMID 25416956